BioModels BIOMD0000000889: Fribourg2014 - Model of influenza A virus infection dynamics of viral antagonism and innate immune response.

Organism: Homo sapiens
Publication: PMID 24594370
Annotated as: NCIT:C18011, NCIT:C20493

This is an ordinary differential equation mathematical model investigating the early responses of human monocyte-derived dendritic cells to infection by two H1N1 influenza A viruses of different clinical outcomes: pandemic A/California/4/2009 and seasonal A/New Caledonia/20/1999.

Compartments: compartment (size 1) NCIT:C13356

Species
- IFNBm: initial 1; NCIT:C20495
- IFNBenv: initial 1; NCIT:C20495
- STATP2n: initial 1; NCIT:C19618
- SOCSm: initial 1; NCIT:C97796
- IRF7m: initial 1; NCIT:C128883
- IRF7Pn: initial 1; NCIT:C128883
- IFNam: initial 1; NCIT:C20494
- IFNaenv: initial 1; NCIT:C20494
- TNFam: initial 1; PR:000000134
- TFNenv: initial 1; PR:000000134
- STATm: initial 1; NCIT:C19618
- STAT: initial 1; NCIT:C19618

Reactions
1. IFNb_mRNA_Induction (transcription): (nothing) => IFNBm
   modifier: IRF7Pn (raises the rate)
   rate = compartment * Function_for_IFNb_mRNA_Turnover(r_0, IC1, k_15, IRF7Pn, IC2)
2. IFNb_mRNA_Degradation (degradation): IFNBm => (nothing)
   rate = compartment * Function_for_IFNb_mRNA_Degradation(IFNBm, t_1)
3. IFNBenv_Translation_Secretion (translation): (nothing) => IFNBenv
   rate = compartment * Function_for_IFNBenv_Turnover(gamma, C, v_max217, IFNBenv, K_217)
4. STATP2n_Formation: (nothing) => STATP2n
   modifier: STAT (raises the rate)
   rate = compartment * Function_for_STATP2n_Formation(k_5, TJ, STAT, K_5)
   NCIT:C97201
5. STATP2n_Dephosphorylation: STATP2n => (nothing)
   rate = compartment * Function_for_STATP2n_Dephosphorylation(STATP2n, t_3)
   NCIT:C20612
6. SOCS_mRNA_Induction (transcription): (nothing) => SOCSm
   modifier: STATP2n (raises the rate)
   rate = compartment * Function_for_SOCS_mRNA_Induction(r_3, IC1, k_8, STATP2n, IC2)
7. SOCS_mRNA_Degradation (degradation): SOCSm => (nothing)
   rate = compartment * Function_for_SOCS_mRNA_Degradation(SOCSm, t_4)
8. IRF7_mRNA_Induction (transcription): (nothing) => IRF7m
   modifiers: STATP2n (raises the rate), IRF7Pn (raises the rate)
   rate = compartment * Function_for_IRF7_mRNA_Induction(k_11, STATP2n, k_14, IRF7Pn, IC2)
9. IRF7_mRNA_Degradation (degradation): IRF7m => (nothing)
   rate = compartment * Function_for_IRF7_mRNA_Degradation(IRF7m, t_6)
10. IRF7_Translation (translation): (nothing) => IRF7Pn
   modifier: IRF7m (raises the rate)
   rate = compartment * Function_for_IRF7_Translation(k_12, IRF7m, IC1)
11. IFNa_mRNA_Induction (transcription): (nothing) => IFNam
   modifier: IRF7Pn (raises the rate)
   rate = compartment * Function_for_IFNa_mRNA_Induction(k_16, IRF7Pn, IC2)
12. IFNa_mRNA_Degradation (degradation): IFNam => (nothing)
   rate = compartment * Function_for_IFNa_mRNA_Degradation(IFNam, t_8)
13. IFNaenv_Translation_Secretion (translation): (nothing) => IFNaenv
   modifier: IFNam (raises the rate)
   rate = compartment * Function_for_IFNaenv_Translation_Secretion(gamma, C, v_max217, IFNam, K_217)
14. TNFa_mRNA_Induction (transcription): (nothing) => TNFam
   modifier: TFNenv (raises the rate)
   rate = compartment * Function_for_TNFa_mRNA_Induction(IC2, r_1, IC1, r_20, TFNenv, K_20)
15. TNFa_mRNA_Degradation (degradation): TNFam => (nothing)
   rate = compartment * Function_for_TNFa_mRNA_Degradation(TNFam, t_9)
16. TNFa_Translation_Secretion (translation): (nothing) => TFNenv
   modifier: TNFam (raises the rate)
   rate = compartment * Function_for_TNFa_Translation_Secretion(gamma, C, v_max19, TNFam, K_19)
17. STAT_mRNA_Induction (transcription): (nothing) => STATm
   modifier: STATP2n (raises the rate)
   rate = compartment * Function_for_STAT_mRNA_Induction(r_4, IC1, k_26, STATP2n, IC2)
18. STAT_mRNA_Degradation (degradation): STATm => (nothing)
   rate = compartment * Function_for_STAT_mRNA_Degradation(STATm, t_12)
19. STAT_Translation (translation): (nothing) => STAT
   modifier: STATm (raises the rate)
   rate = compartment * Function_for_STAT_Translation(k_28, STATm)
20. STAT_Degradation (degradation): STAT => (nothing)
   rate = compartment * Function_for_STAT_Degradation(STAT, t_13)

Rules and equations
- gamma = 1e+09 / 6.023e+23
- NS = r_5 * time^n_3 / (b_m^n_3 + time^n_3)
- IC1 = (1 + sp * (NS / delta_1)^n_1) / (1 + (NS / delta_1)^n_1)
- TJ = TJ_tot / (1 + K_9 * SOCSm / delta) * (IFNBenv + IFNaenv) / (K_3 + IFNBenv + IFNaenv)
- v_max19 = 46 * 3600
- sv = 0.1 / 0.3
- IC2 = (1 + sv * (NS / delta_2)^n_2) / (1 + (NS / delta_2)^n_2)
- k_26 = 3600 * 5e-06
- k_14 = 3600 * 8.9e-11
- v_max217 = 20.1 * 3600

Functions
- Function_for_STATP2n_Formation(k5, TJ, STAT, K_5) = k5 * TJ * STAT / (2 * (K_5 + STAT))
- Function_for_TNFa_mRNA_Degradation(TNFam, t_9) = TNFam * ln(2) / t_9
- Function_for_STAT_mRNA_Induction(r_4, IC1, k_26, STATP2n, IC2) = (r_4 * IC1 + k_26 * STATP2n) * IC2
- Function_for_IFNBenv_Turnover(gamma, C, vmax2, IFNBm, K_2) = gamma * C * vmax2 * IFNBm / (K_2 + IFNBm)
- Function_for_SOCS_mRNA_Degradation(SOCSm, t_4) = SOCSm * ln(2) / t_4
- Function_for_IFNaenv_Translation_Secretion(gamma, C, vmax_17, IFNam, K_17) = gamma * C * vmax_17 * IFNam / (K_17 + IFNam)
- Function_for_STATP2n_Dephosphorylation(STATP2n, t3) = STATP2n * ln(2) / t3
- Function_for_IFNb_mRNA_Turnover(r0, IC1, k15, IRF7Pn, IC2) = (r0 * IC1 + k15 * IRF7Pn) * IC2
- Function_for_SOCS_mRNA_Induction(r_3, IC1, k_8, STATP2n, IC2) = (r_3 * IC1 + k_8 * STATP2n) * IC2
- Function_for_IFNa_mRNA_Induction(k_16, IRF7Pn, IC2) = k_16 * IRF7Pn * IC2
- Function_for_IFNb_mRNA_Degradation(IFNBm, t1) = IFNBm * ln(2) / t1
- Function_for_STAT_Translation(k_26, STATm) = k_26 * STATm
- Function_for_IRF7_Translation(k_12, IRF7m, IC1) = k_12 * IRF7m * IC1
- Function_for_IFNa_mRNA_Degradation(IFNam, t_8) = IFNam * ln(2) / t_8
- Function_for_TNFa_Translation_Secretion(gamma, C, vmax_19, TFNam, K_19) = gamma * C * vmax_19 * TFNam / (K_19 + TFNam)
- Function_for_STAT_mRNA_Degradation(STATm, t_12) = STATm * ln(2) / t_12
- Function_for_TNFa_mRNA_Induction(IC2, r_1, IC1, r_20, TNFenv, K_20) = IC2 * (r_1 * IC1 + r_20 * TNFenv / (K_20 + TNFenv))
- Function_for_IRF7_mRNA_Degradation(IRF7m, t_6) = IRF7m * ln(2) / t_6
- Function_for_IRF7_mRNA_Induction(k_11, STATP2n, k_14, IRF7Pn, IC2) = (k_11 * STATP2n + k_14 * IRF7Pn) * IC2
- Function_for_STAT_Degradation(STAT, t_13) = STAT * ln(2) / t_13

Parameters
r_0 = 0.001; k_15 = 3.6e-05; t_1 = 2.5; K_217 = 0.002; TJ_tot = 0.0001; K_3 = 0.0043; d = 0.0003; K_9 = 780; k_5 = 3600; K_5 = 0.01; t_3 = 0.56; r_3 = 1e-07
k_8 = 0.0036; t_4 = 0.46; k_11 = 0.00036; t_6 = 1; k_12 = 360; k_16 = 0.36; t_8 = 2; r_1 = 0.0001; r_20 = 0.001; K_20 = 0.0006; t_9 = 2; K_19 = 0.004
r_4 = 1e-06; t_12 = 1; k_28 = 360; t_13 = 15; r_5 = 1; n_3 = 5; b_m = 6; sp = 0.3; d_1 = 0.1; n_1 = 1; d_2 = 0.4; n_2 = 5
delta = 0.0003; delta_1 = 0.1; delta_2 = 0.4; C = 500000